Molecular models of the potential role of proteins involved in the Nrf2 – mediated response to NCC exposure
Nuclear factor erythroid 2 – related factor 2 and its relationship with cellular response in nickel exposure: a systems biology analysis. Luisa Jiménez-Vidal, et al. BMC Pharmacol Toxicol. 2019;20(Suppl 1):78. PMC6921378, Fig. 5

Molecular models of the potential role of proteins involved in the Nrf2 – mediated response to NCC exposure. a NiSO4 allows the release of Ni2+ ion which increases ROS production in the cytoplasm, inducing 1) hypomethylation and HAT inhibition through increased HDACs and NCoRs activity, which reduces Keap1/Nrf2 dissociation and posterior Nrf2/ARE transcription, and 2) inhibition of DNA repair process; b) Ni3S2 uptake is facilitated via phagocytosis, delaying Ni2+ dissolution inside the cytoplasm. However both Ni3S2 and NiSO4 releases Ni2+ outside alveolar cells increasing production of Ni-protein complexes which acts as antigens for APC cells following differentiation to Ni2+-specific interferon γ (IFN-γ)-producing effector T cells, whereas inside the cell increase NF-kB transcription and proinflammatory response; c) Ni3S2 is capable of the release of high levels of the Ni2+ ion and ROS as a product of Ni3S2 mediated-phagocytosis. Retention of Ni3S2 and slow dissolution in endosomes are the primary cause of a possible chronic inflammation response. Ni2+ from Ni3S2 can induce ER stress through the activation of PERK, IRE1, and ATF6 pathways. During ER-stress conditions proteins that fail the ER quality control are transported back to the cytosol where they are rapidly destroyed by the ER-associated degradation (ERAD) pathway. Additionally, redox status generated by Ni2+ regulates the nuclear activity of NF-kB proteins by altering the binding of NF-kB proteins to DNA in part via the Nrf2-signaling pathway. The absence of Nrf2 can exacerbate NF-κB activity leading to increased cytokine production

Text mining of the figure suggests these Homo sapiens genes: NIT2, APCS, CD4, APC, ATF4, ATF6
